Curated chemical-gene interactions, Comparative Toxicogenomics Database (part 6 of 7)
Organism: Homo sapiens

- [[Ozone results in increased oxidation of the compound] which results in increased ncRNA transcription] which results in increased expression of IL11 mRNA, in Lung, Epithelial Cells, Cell Line (PMID 33656867)
- [[Ozone results in increased oxidation of the compound] which results in increased ncRNA transcription] which results in increased expression of JAG2 mRNA, in Lung, Epithelial Cells, Cell Line (PMID 33656867)
- [[Ozone results in increased oxidation of the compound] which results in increased ncRNA transcription] which results in increased expression of KATNAL2 mRNA, in Lung, Epithelial Cells, Cell Line (PMID 33656867)
- [[Ozone results in increased oxidation of the compound] which results in increased ncRNA transcription] which results in increased expression of KCNG1 mRNA, in Lung, Epithelial Cells, Cell Line (PMID 33656867)
- [[Ozone results in increased oxidation of the compound] which results in increased ncRNA transcription] which results in increased expression of KCNS2 mRNA, in Lung, Epithelial Cells, Cell Line (PMID 33656867)
- [[Ozone results in increased oxidation of the compound] which results in increased ncRNA transcription] which results in increased expression of KCTD11 mRNA, in Lung, Epithelial Cells, Cell Line (PMID 33656867)
- [[Ozone results in increased oxidation of the compound] which results in increased ncRNA transcription] which results in increased expression of KIAA1614 mRNA, in Lung, Epithelial Cells, Cell Line (PMID 33656867)
- [[Ozone results in increased oxidation of the compound] which results in increased ncRNA transcription] which results in increased expression of KLF11 mRNA, in Lung, Epithelial Cells, Cell Line (PMID 33656867)
- [[Ozone results in increased oxidation of the compound] which results in increased ncRNA transcription] which results in increased expression of KLHL25 mRNA, in Lung, Epithelial Cells, Cell Line (PMID 33656867)
- [[Ozone results in increased oxidation of the compound] which results in increased ncRNA transcription] which results in increased expression of KSR1 mRNA, in Lung, Epithelial Cells, Cell Line (PMID 33656867)
- [[Ozone results in increased oxidation of the compound] which results in increased ncRNA transcription] which results in increased expression of LBX2 mRNA, in Lung, Epithelial Cells, Cell Line (PMID 33656867)
- [[Ozone results in increased oxidation of the compound] which results in increased ncRNA transcription] which results in increased expression of LGALS9 mRNA, in Lung, Epithelial Cells, Cell Line (PMID 33656867)
- [[Ozone results in increased oxidation of the compound] which results in increased ncRNA transcription] which results in increased expression of LRRN2 mRNA, in Lung, Epithelial Cells, Cell Line (PMID 33656867)
- [[Ozone results in increased oxidation of the compound] which results in increased ncRNA transcription] which results in increased expression of LY6D mRNA, in Lung, Epithelial Cells, Cell Line (PMID 33656867)
- [[Ozone results in increased oxidation of the compound] which results in increased ncRNA transcription] which results in increased expression of LYNX1 mRNA, in Lung, Epithelial Cells, Cell Line (PMID 33656867)
- [[Ozone results in increased oxidation of the compound] which results in increased ncRNA transcription] which results in increased expression of MAPKBP1 mRNA, in Lung, Epithelial Cells, Cell Line (PMID 33656867)
- [[Ozone results in increased oxidation of the compound] which results in increased ncRNA transcription] which results in increased expression of MARVELD3 mRNA, in Lung, Epithelial Cells, Cell Line (PMID 33656867)
- [[Ozone results in increased oxidation of the compound] which results in increased ncRNA transcription] which results in increased expression of MAST1 mRNA, in Lung, Epithelial Cells, Cell Line (PMID 33656867)
- [[Ozone results in increased oxidation of the compound] which results in increased ncRNA transcription] which results in increased expression of MDM2 mRNA, in Lung, Epithelial Cells, Cell Line (PMID 33656867)
- [[Ozone results in increased oxidation of the compound] which results in increased ncRNA transcription] which results in increased expression of METRNL mRNA, in Lung, Epithelial Cells, Cell Line (PMID 33656867)
- [[Ozone results in increased oxidation of the compound] which results in increased ncRNA transcription] which results in increased expression of MICALL1 mRNA, in Lung, Epithelial Cells, Cell Line (PMID 33656867)
- [[Ozone results in increased oxidation of the compound] which results in increased ncRNA transcription] which results in increased expression of MICALL2 mRNA, in Lung, Epithelial Cells, Cell Line (PMID 33656867)
- [[Ozone results in increased oxidation of the compound] which results in increased ncRNA transcription] which results in increased expression of NCR3LG1 mRNA, in Lung, Epithelial Cells, Cell Line (PMID 33656867)
- [[Ozone results in increased oxidation of the compound] which results in increased ncRNA transcription] which results in increased expression of NECTIN4 mRNA, in Lung, Epithelial Cells, Cell Line (PMID 33656867)
- [[Ozone results in increased oxidation of the compound] which results in increased ncRNA transcription] which results in increased expression of NEURL1B mRNA, in Lung, Epithelial Cells, Cell Line (PMID 33656867)
- [[Ozone results in increased oxidation of the compound] which results in increased ncRNA transcription] which results in increased expression of NFAT5 mRNA, in Lung, Epithelial Cells, Cell Line (PMID 33656867)
- [[Ozone results in increased oxidation of the compound] which results in increased ncRNA transcription] which results in increased expression of NKD2 mRNA, in Lung, Epithelial Cells, Cell Line (PMID 33656867)
- [[Ozone results in increased oxidation of the compound] which results in increased ncRNA transcription] which results in increased expression of NTF4 mRNA, in Lung, Epithelial Cells, Cell Line (PMID 33656867)
- [[Ozone results in increased oxidation of the compound] which results in increased ncRNA transcription] which results in increased expression of NTN1 mRNA, in Lung, Epithelial Cells, Cell Line (PMID 33656867)
- [[Ozone results in increased oxidation of the compound] which results in increased ncRNA transcription] which results in increased expression of NUDT14 mRNA, in Lung, Epithelial Cells, Cell Line (PMID 33656867)
- [[Ozone results in increased oxidation of the compound] which results in increased ncRNA transcription] which results in increased expression of OVOL1 mRNA, in Lung, Epithelial Cells, Cell Line (PMID 33656867)
- [[Ozone results in increased oxidation of the compound] which results in increased ncRNA transcription] which results in increased expression of PDE2A mRNA, in Lung, Epithelial Cells, Cell Line (PMID 33656867)
- [[Ozone results in increased oxidation of the compound] which results in increased ncRNA transcription] which results in increased expression of PDE4C mRNA, in Lung, Epithelial Cells, Cell Line (PMID 33656867)
- [[Ozone results in increased oxidation of the compound] which results in increased ncRNA transcription] which results in increased expression of PER2 mRNA, in Lung, Epithelial Cells, Cell Line (PMID 33656867)
- [[Ozone results in increased oxidation of the compound] which results in increased ncRNA transcription] which results in increased expression of PGAM2 mRNA, in Lung, Epithelial Cells, Cell Line (PMID 33656867)
- [[Ozone results in increased oxidation of the compound] which results in increased ncRNA transcription] which results in increased expression of PHLDA3 mRNA, in Lung, Epithelial Cells, Cell Line (PMID 33656867)
- [[Ozone results in increased oxidation of the compound] which results in increased ncRNA transcription] which results in increased expression of PNPLA2 mRNA, in Lung, Epithelial Cells, Cell Line (PMID 33656867)
- [[Ozone results in increased oxidation of the compound] which results in increased ncRNA transcription] which results in increased expression of POU2F2 mRNA, in Lung, Epithelial Cells, Cell Line (PMID 33656867)
- [[Ozone results in increased oxidation of the compound] which results in increased ncRNA transcription] which results in increased expression of PROZ mRNA, in Lung, Epithelial Cells, Cell Line (PMID 33656867)
- [[Ozone results in increased oxidation of the compound] which results in increased ncRNA transcription] which results in increased expression of PTP4A1 mRNA, in Lung, Epithelial Cells, Cell Line (PMID 33656867)
- [[Ozone results in increased oxidation of the compound] which results in increased ncRNA transcription] which results in increased expression of PTPRE mRNA, in Lung, Epithelial Cells, Cell Line (PMID 33656867)
- [[Ozone results in increased oxidation of the compound] which results in increased ncRNA transcription] which results in increased expression of RAP2B mRNA, in Lung, Epithelial Cells, Cell Line (PMID 33656867)
- [[Ozone results in increased oxidation of the compound] which results in increased ncRNA transcription] which results in increased expression of RASGRF1 mRNA, in Lung, Epithelial Cells, Cell Line (PMID 33656867)
- [[Ozone results in increased oxidation of the compound] which results in increased ncRNA transcription] which results in increased expression of RASL10A mRNA, in Lung, Epithelial Cells, Cell Line (PMID 33656867)
- [[Ozone results in increased oxidation of the compound] which results in increased ncRNA transcription] which results in increased expression of REV3L mRNA, in Lung, Epithelial Cells, Cell Line (PMID 33656867)
- [[Ozone results in increased oxidation of the compound] which results in increased ncRNA transcription] which results in increased expression of RIBC2 mRNA, in Lung, Epithelial Cells, Cell Line (PMID 33656867)
- [[Ozone results in increased oxidation of the compound] which results in increased ncRNA transcription] which results in increased expression of RNF112 mRNA, in Lung, Epithelial Cells, Cell Line (PMID 33656867)
- [[Ozone results in increased oxidation of the compound] which results in increased ncRNA transcription] which results in increased expression of SERPINB5 mRNA, in Lung, Epithelial Cells, Cell Line (PMID 33656867)
- [[Ozone results in increased oxidation of the compound] which results in increased ncRNA transcription] which results in increased expression of SESN1 mRNA, in Lung, Epithelial Cells, Cell Line (PMID 33656867)
- [[Ozone results in increased oxidation of the compound] which results in increased ncRNA transcription] which results in increased expression of SHE mRNA, in Lung, Epithelial Cells, Cell Line (PMID 33656867)
- [[Ozone results in increased oxidation of the compound] which results in increased ncRNA transcription] which results in increased expression of SHF mRNA, in Lung, Epithelial Cells, Cell Line (PMID 33656867)
- [[Ozone results in increased oxidation of the compound] which results in increased ncRNA transcription] which results in increased expression of SIGLEC10 mRNA, in Lung, Epithelial Cells, Cell Line (PMID 33656867)
- [[Ozone results in increased oxidation of the compound] which results in increased ncRNA transcription] which results in increased expression of SLC25A45 mRNA, in Lung, Epithelial Cells, Cell Line (PMID 33656867)
- [[Ozone results in increased oxidation of the compound] which results in increased ncRNA transcription] which results in increased expression of SLC6A4 mRNA, in Lung, Epithelial Cells, Cell Line (PMID 33656867)
- [[Ozone results in increased oxidation of the compound] which results in increased ncRNA transcription] which results in increased expression of STX6 mRNA, in Lung, Epithelial Cells, Cell Line (PMID 33656867)
- [[Ozone results in increased oxidation of the compound] which results in increased ncRNA transcription] which results in increased expression of SULF2 mRNA, in Lung, Epithelial Cells, Cell Line (PMID 33656867)
- [[Ozone results in increased oxidation of the compound] which results in increased ncRNA transcription] which results in increased expression of SYNM mRNA, in Lung, Epithelial Cells, Cell Line (PMID 33656867)
- [[Ozone results in increased oxidation of the compound] which results in increased ncRNA transcription] which results in increased expression of TANGO2 mRNA, in Lung, Epithelial Cells, Cell Line (PMID 33656867)
- [[Ozone results in increased oxidation of the compound] which results in increased ncRNA transcription] which results in increased expression of TBX2 mRNA, in Lung, Epithelial Cells, Cell Line (PMID 33656867)
- [[Ozone results in increased oxidation of the compound] which results in increased ncRNA transcription] which results in increased expression of TCEA3 mRNA, in Lung, Epithelial Cells, Cell Line (PMID 33656867)
- [[Ozone results in increased oxidation of the compound] which results in increased ncRNA transcription] which results in increased expression of TEX9 mRNA, in Lung, Epithelial Cells, Cell Line (PMID 33656867)
- [[Ozone results in increased oxidation of the compound] which results in increased ncRNA transcription] which results in increased expression of TIGD3 mRNA, in Lung, Epithelial Cells, Cell Line (PMID 33656867)
- [[Ozone results in increased oxidation of the compound] which results in increased ncRNA transcription] which results in increased expression of TMEM190 mRNA, in Lung, Epithelial Cells, Cell Line (PMID 33656867)
- [[Ozone results in increased oxidation of the compound] which results in increased ncRNA transcription] which results in increased expression of TMEM198 mRNA, in Lung, Epithelial Cells, Cell Line (PMID 33656867)
- [[Ozone results in increased oxidation of the compound] which results in increased ncRNA transcription] which results in increased expression of TNFRSF10B mRNA, in Lung, Epithelial Cells, Cell Line (PMID 33656867)
- [[Ozone results in increased oxidation of the compound] which results in increased ncRNA transcription] which results in increased expression of TNFRSF10C mRNA, in Lung, Epithelial Cells, Cell Line (PMID 33656867)
- [[Ozone results in increased oxidation of the compound] which results in increased ncRNA transcription] which results in increased expression of TPPP mRNA, in Lung, Epithelial Cells, Cell Line (PMID 33656867)
- [[Ozone results in increased oxidation of the compound] which results in increased ncRNA transcription] which results in increased expression of TRAF4 mRNA, in Lung, Epithelial Cells, Cell Line (PMID 33656867)
- [[Ozone results in increased oxidation of the compound] which results in increased ncRNA transcription] which results in increased expression of TRIM8 mRNA, in Lung, Epithelial Cells, Cell Line (PMID 33656867)
- [[Ozone results in increased oxidation of the compound] which results in increased ncRNA transcription] which results in increased expression of TYMSOS mRNA, in Lung, Epithelial Cells, Cell Line (PMID 33656867)
- [[Ozone results in increased oxidation of the compound] which results in increased ncRNA transcription] which results in increased expression of USP49 mRNA, in Lung, Epithelial Cells, Cell Line (PMID 33656867)
- [[Ozone results in increased oxidation of the compound] which results in increased ncRNA transcription] which results in increased expression of WNT11 mRNA, in Lung, Epithelial Cells, Cell Line (PMID 33656867)
- [[Ozone results in increased oxidation of the compound] which results in increased ncRNA transcription] which results in increased expression of XKR6 mRNA, in Lung, Epithelial Cells, Cell Line (PMID 33656867)
- [[Ozone results in increased oxidation of the compound] which results in increased ncRNA transcription] which results in increased expression of ZBTB46 mRNA, in Lung, Epithelial Cells, Cell Line (PMID 33656867)
- [[Ozone results in increased oxidation of the compound] which results in increased ncRNA transcription] which results in increased expression of ZFP90 mRNA, in Lung, Epithelial Cells, Cell Line (PMID 33656867)
- [[Ozone results in increased oxidation of the compound] which results in increased ncRNA transcription] which results in increased expression of ZKSCAN2 mRNA, in Lung, Epithelial Cells, Cell Line (PMID 33656867)
- [[Ozone results in increased oxidation of the compound] which results in increased ncRNA transcription] which results in increased expression of ZNF436 mRNA, in Lung, Epithelial Cells, Cell Line (PMID 33656867)
- [[Ozone results in increased oxidation of the compound] which results in increased ncRNA transcription] which results in increased expression of ZNF473 mRNA, in Lung, Epithelial Cells, Cell Line (PMID 33656867)
- [[Ozone results in increased oxidation of the compound] which results in increased ncRNA transcription] which results in increased expression of ZNF598 mRNA, in Lung, Epithelial Cells, Cell Line (PMID 33656867)
- [[Ozone results in increased oxidation of the compound] which results in increased ncRNA transcription] which results in increased expression of ZNF623 mRNA, in Lung, Epithelial Cells, Cell Line (PMID 33656867)
- [[Ozone results in increased oxidation of the compound] which results in increased ncRNA transcription] which results in increased expression of ZNF699 mRNA, in Lung, Epithelial Cells, Cell Line (PMID 33656867)
- [[Ozone results in increased oxidation of the compound] which results in increased ncRNA transcription] which results in increased expression of ZNF75A mRNA, in Lung, Epithelial Cells, Cell Line (PMID 33656867)
- [[Ozone results in increased oxidation of the compound] which results in increased ncRNA transcription] which results in increased expression of ZNF816 mRNA, in Lung, Epithelial Cells, Cell Line (PMID 33656867)
- [[Ozone results in increased oxidation of the compound] which results in increased ncRNA transcription] which results in increased expression of ZNF862 mRNA, in Lung, Epithelial Cells, Cell Line (PMID 33656867)
- [[Reactive Oxygen Species results in increased oxidation of the compound] which affects ncRNA transcription] which results in decreased expression of TNFAIP8L1 mRNA, in Lung, Epithelial Cells, Cell Line (PMID 33656867)
- [[Reactive Oxygen Species results in increased oxidation of the compound] which affects ncRNA transcription] which results in increased expression of PGPEP1 mRNA, in Lung, Epithelial Cells, Cell Line (PMID 33656867)
- [[Reactive Oxygen Species results in increased oxidation of the compound] which affects ncRNA transcription] which results in increased expression of SLC16A2 mRNA, in Lung, Epithelial Cells, Cell Line (PMID 33656867)
- [[Reactive Oxygen Species results in increased oxidation of the compound] which affects ncRNA transcription] which results in increased expression of TNNI1 mRNA, in Lung, Epithelial Cells, Cell Line (PMID 33656867)
- [[Reactive Oxygen Species results in increased oxidation of the compound] which affects ncRNA transcription] which results in increased expression of TSPAN11 mRNA, in Lung, Epithelial Cells, Cell Line (PMID 33656867)
- [[Reactive Oxygen Species results in increased oxidation of the compound] which results in decreased ncRNA transcription] which affects the expression of APAF1 mRNA, in Lung, Epithelial Cells, Cell Line (PMID 33656867)
- [[Reactive Oxygen Species results in increased oxidation of the compound] which results in decreased ncRNA transcription] which affects the expression of LINC00899 mRNA, in Lung, Epithelial Cells, Cell Line (PMID 33656867)
- [[Reactive Oxygen Species results in increased oxidation of the compound] which results in decreased ncRNA transcription] which results in decreased expression of ARHGEF39 mRNA, in Lung, Epithelial Cells, Cell Line (PMID 33656867)
- [[Reactive Oxygen Species results in increased oxidation of the compound] which results in decreased ncRNA transcription] which results in decreased expression of BTBD19 mRNA, in Lung, Epithelial Cells, Cell Line (PMID 33656867)
- [[Reactive Oxygen Species results in increased oxidation of the compound] which results in decreased ncRNA transcription] which results in decreased expression of CDC42BPG mRNA, in Lung, Epithelial Cells, Cell Line (PMID 33656867)
- [[Reactive Oxygen Species results in increased oxidation of the compound] which results in decreased ncRNA transcription] which results in decreased expression of DCLK3 mRNA, in Lung, Epithelial Cells, Cell Line (PMID 33656867)
- [[Reactive Oxygen Species results in increased oxidation of the compound] which results in decreased ncRNA transcription] which results in decreased expression of GAREML mRNA, in Lung, Epithelial Cells, Cell Line (PMID 33656867)
- [[Reactive Oxygen Species results in increased oxidation of the compound] which results in decreased ncRNA transcription] which results in decreased expression of HDGF mRNA, in Lung, Epithelial Cells, Cell Line (PMID 33656867)
- [[Reactive Oxygen Species results in increased oxidation of the compound] which results in decreased ncRNA transcription] which results in decreased expression of HECW2 mRNA, in Lung, Epithelial Cells, Cell Line (PMID 33656867)
- [[Reactive Oxygen Species results in increased oxidation of the compound] which results in decreased ncRNA transcription] which results in decreased expression of IGF2 mRNA, in Lung, Epithelial Cells, Cell Line (PMID 33656867)
- [[Reactive Oxygen Species results in increased oxidation of the compound] which results in decreased ncRNA transcription] which results in decreased expression of IQSEC3 mRNA, in Lung, Epithelial Cells, Cell Line (PMID 33656867)
- [[Reactive Oxygen Species results in increased oxidation of the compound] which results in decreased ncRNA transcription] which results in decreased expression of KIAA1614 mRNA, in Lung, Epithelial Cells, Cell Line (PMID 33656867)
- [[Reactive Oxygen Species results in increased oxidation of the compound] which results in decreased ncRNA transcription] which results in decreased expression of KRT15 mRNA, in Lung, Epithelial Cells, Cell Line (PMID 33656867)
- [[Reactive Oxygen Species results in increased oxidation of the compound] which results in decreased ncRNA transcription] which results in decreased expression of LMTK3 mRNA, in Lung, Epithelial Cells, Cell Line (PMID 33656867)
- [[Reactive Oxygen Species results in increased oxidation of the compound] which results in decreased ncRNA transcription] which results in decreased expression of MAPK8IP2 mRNA, in Lung, Epithelial Cells, Cell Line (PMID 33656867)
- [[Reactive Oxygen Species results in increased oxidation of the compound] which results in decreased ncRNA transcription] which results in decreased expression of PARD6G mRNA, in Lung, Epithelial Cells, Cell Line (PMID 33656867)
- [[Reactive Oxygen Species results in increased oxidation of the compound] which results in decreased ncRNA transcription] which results in decreased expression of PEAR1 mRNA, in Lung, Epithelial Cells, Cell Line (PMID 33656867)
- [[Reactive Oxygen Species results in increased oxidation of the compound] which results in decreased ncRNA transcription] which results in decreased expression of PTCH1 mRNA, in Lung, Epithelial Cells, Cell Line (PMID 33656867)
- [[Reactive Oxygen Species results in increased oxidation of the compound] which results in decreased ncRNA transcription] which results in decreased expression of PTRH1 mRNA, in Lung, Epithelial Cells, Cell Line (PMID 33656867)
- [[Reactive Oxygen Species results in increased oxidation of the compound] which results in decreased ncRNA transcription] which results in decreased expression of RUNDC3A mRNA, in Lung, Epithelial Cells, Cell Line (PMID 33656867)
- [[Reactive Oxygen Species results in increased oxidation of the compound] which results in decreased ncRNA transcription] which results in decreased expression of TNFRSF21 mRNA, in Lung, Epithelial Cells, Cell Line (PMID 33656867)
- [[Reactive Oxygen Species results in increased oxidation of the compound] which results in decreased ncRNA transcription] which results in decreased expression of ZNF683 mRNA, in Lung, Epithelial Cells, Cell Line (PMID 33656867)
- [[Reactive Oxygen Species results in increased oxidation of the compound] which results in decreased ncRNA transcription] which results in increased expression of ADCY1 mRNA, in Lung, Epithelial Cells, Cell Line (PMID 33656867)
- [[Reactive Oxygen Species results in increased oxidation of the compound] which results in decreased ncRNA transcription] which results in increased expression of ADIRF-AS1 mRNA, in Lung, Epithelial Cells, Cell Line (PMID 33656867)
- [[Reactive Oxygen Species results in increased oxidation of the compound] which results in decreased ncRNA transcription] which results in increased expression of ALG3 mRNA, in Lung, Epithelial Cells, Cell Line (PMID 33656867)
- [[Reactive Oxygen Species results in increased oxidation of the compound] which results in decreased ncRNA transcription] which results in increased expression of AMER1 mRNA, in Lung, Epithelial Cells, Cell Line (PMID 33656867)
- [[Reactive Oxygen Species results in increased oxidation of the compound] which results in decreased ncRNA transcription] which results in increased expression of AMHR2 mRNA, in Lung, Epithelial Cells, Cell Line (PMID 33656867)
- [[Reactive Oxygen Species results in increased oxidation of the compound] which results in decreased ncRNA transcription] which results in increased expression of ANKRD24 mRNA, in Lung, Epithelial Cells, Cell Line (PMID 33656867)
- [[Reactive Oxygen Species results in increased oxidation of the compound] which results in decreased ncRNA transcription] which results in increased expression of ARFGAP1 mRNA, in Lung, Epithelial Cells, Cell Line (PMID 33656867)
- [[Reactive Oxygen Species results in increased oxidation of the compound] which results in decreased ncRNA transcription] which results in increased expression of ARK2C mRNA, in Lung, Epithelial Cells, Cell Line (PMID 33656867)

Compound: dimethylselenide (MeSH C013503)
